Participants:
- (5Z,8Z,11Z,14Z)-eicosatetraenoate [arachidonate]: CHEBI:32395; formula C20H31O2, charge -1; SMILES CCCCC/C=C\C/C=C\C/C=C\C/C=C\CCCC(=O)[O-]
- reduced [NADPH--hemoprotein reductase]: GENERIC:11964; reactive part FMNH2 (CHEBI:57618)
- O2 [dioxygen]: CHEBI:15379; formula O2, charge 0; SMILES O=O
- 7-hydroxy-(5Z,8Z,11Z,14Z)-eicosatetraenoate [7-HETE(1−)]: CHEBI:136523; formula C20H31O3, charge -1; SMILES CCCCC/C=C\C/C=C\C/C=C\C(O)/C=C\CCCC(=O)[O-]
- oxidized [NADPH--hemoprotein reductase]: GENERIC:11965; reactive part FMN (CHEBI:58210)
- H2O [water]: CHEBI:15377; formula H2O, charge 0; SMILES O
- H(+) [hydron]: CHEBI:15378; formula H, charge 1; SMILES [H+]
Reaction SMILES (left to right): CCCCC/C=C\C/C=C\C/C=C\C/C=C\CCCC(=O)[O-].CC1=C(C)C=C2C(=C1)NC1=C(NC(=O)NC1=O)N2C[C@H](O)[C@H](O)[C@H](O)COP(=O)([O-])[O-].O=O>>CCCCC/C=C\C/C=C\C/C=C\C(O)/C=C\CCCC(=O)[O-].CC1=C(C)C=C2C(=C1)/N=C1/C(=O)[N-]C(=O)N=C1N2C[C@H](O)[C@H](O)[C@H](O)COP(=O)([O-])[O-].[H]O[H].[H+]
Status: approved, chemically balanced.

Enzymes curated in Swiss-Prot (1 proteins, 1 organisms):
- Homo sapiens (Human): CYP3A4, Cytochrome P450 3A4 (P08684; physiological direction left-to-right; experimental; PMID:9435160)

Literature: PMID:9435160

These participants make up RHEA:52288: (5Z,8Z,11Z,14Z)-eicosatetraenoate + reduced [NADPH--hemoprotein reductase] + O2 = 7-hydroxy-(5Z,8Z,11Z,14Z)-eicosatetraenoate + oxidized [NADPH--hemoprotein reductase] + H2O + H(+)
